# KLF4
Organism: Homo sapiens
Identifier: O43474
Protein name: Krueppel-like factor 4

Regulation collected from pathway and interaction resources:
- TP53 (Cellular tumor antigen p53) activates KLF4 [HPRD, SPIKE, Wang; PMID 10749849, 16713569]
- CTNNB1 (Catenin beta-1) activates KLF4 [SIGNOR; PMID 24482235]
- CUL1+RBX1+SKP1 complex inhibits KLF4 [SIGNOR; PMID 26087183]
- FBXO22 (F-box only protein 22) inhibits KLF4 [SIGNOR; PMID 26087183]
- FOXO1 (Forkhead box protein O1) activates KLF4 [SPIKE; PMID 18375530]
- FOXO3 (Forkhead box protein O3) activates KLF4 [SPIKE; PMID 18375530]
- HUWE1 (E3 ubiquitin-protein ligase HUWE1) inhibits KLF4 [SIGNOR; PMID 28084302]
- MUC1 (Mucin-1) activates KLF4 [SIGNOR; PMID 17308127]
- PLK1 (Serine/threonine-protein kinase PLK1) activates KLF4 [PhosphoSite, REACH, SIGNOR, Sparser; PMID 31281496]
- STAT3 (Signal transducer and activator of transcription 3) activates KLF4 [SPIKE; PMID 17129668]
- TRAF6 (TNF receptor-associated factor 6) activates KLF4 [SIGNOR; PMID 31281496]
- Signalling regulators without a cited paper, each activates KLF4: HDAC1, IFNG [Wang]
- Signalling regulators without a cited paper, each inhibits KLF4: KLF5, NOTCH1, RHOA [Wang]
- PPARG (Peroxisome proliferator-activated receptor gamma) induces transcription of KLF4 [ExTRI, GEREDB, NTNU.Curated, TRRUST, DoRothEA confidence D; PMID 15687259, 19551868, 20385121, 23275339]
- KLF4 (Krueppel-like factor 4) induces transcription of KLF4 [ExTRI, NTNU.Curated; PMID 12087155, 22337869, 22854048]
- SP1 (Transcription factor Sp1) induces transcription of KLF4 [ExTRI, FANTOM4, NTNU.Curated, DoRothEA confidence D; PMID 19168719, 22337869, 15051827]
- CDX2 (Homeobox protein CDX-2) induces transcription of KLF4 [ExTRI, GEREDB, NTNU.Curated, TFe, TRRUST, DoRothEA confidence A; PMID 11521200, 23202735]
- STAT6 (Signal transducer and activator of transcription 6) induces transcription of KLF4 [SIGNOR; PMID 22378047, 25934862]
- APC (Adenomatous polyposis coli protein) regulates transcription of KLF4 [TRRUST; PMID 12387883]
- AR (Androgen receptor) regulates transcription of KLF4 [HTRIdb; PMID 20610535]
- CEBPB (CCAAT/enhancer-binding protein beta) represses transcription of KLF4 [ExTRI, NTNU.Curated; PMID 18396140]
- CTNNB1 (Catenin beta-1) represses transcription of KLF4 [TFactS; PMID 12387883]
- DACH1 (Dachshund homolog 1) represses transcription of KLF4 [NTNU.Curated; PMID 20937839]
- DNMT1 (DNA (cytosine-5)-methyltransferase 1) represses transcription of KLF4 [ExTRI, NTNU.Curated; PMID 24755985]
- DNMT3A (DNA (cytosine-5)-methyltransferase 3A) represses transcription of KLF4 [ExTRI, NTNU.Curated; PMID 24755985]
- EGR1 (Early growth response protein 1) induces transcription of KLF4 [ExTRI, NTNU.Curated, PAZAR, DoRothEA confidence D; PMID 22854048]
- FOXO1 (Forkhead box protein O1) induces transcription of KLF4 [TFactS; PMID 18375530]
- FOXO3 (Forkhead box protein O3) induces transcription of KLF4 [TFactS, TFe, DoRothEA confidence A; PMID 18375530]
- HDAC1 (Histone deacetylase 1) represses transcription of KLF4 [TRRUST; PMID 15051827]
- HDAC2 (Histone deacetylase 2) represses transcription of KLF4 [TRRUST; PMID 19486889]
- HDAC4 (Histone deacetylase 4) induces transcription of KLF4 [TRRUST; PMID 21118993]
- KLF5 (Krueppel-like factor 5) represses transcription of KLF4 [ExTRI, GEREDB, NTNU.Curated; PMID 12087155]
- MEF2A (Myocyte-specific enhancer factor 2A) induces transcription of KLF4 [ExTRI, NTNU.Curated; PMID 23884787]
- PPARA (Peroxisome proliferator-activated receptor alpha) induces transcription of KLF4 [ExTRI, NTNU.Curated; PMID 23275339]
- RARA (Retinoic acid receptor alpha) induces transcription of KLF4 [ExTRI, NTNU.Curated; PMID 22337869]
- RUNX1 (Runt-related transcription factor 1) induces transcription of KLF4 [ExTRI, TRRUST, DoRothEA confidence D; PMID 19328795]
- SNAI2 (Zinc finger protein SNAI2) represses transcription of KLF4 [ExTRI, NTNU.Curated; PMID 22203039]
- SOX9 (Transcription factor SOX-9) induces transcription of KLF4 [TRRUST, DoRothEA confidence D; PMID 18977346]
- STAT3 (Signal transducer and activator of transcription 3) induces transcription of KLF4 [GEREDB, KEGG; PMID 19951688]
- TCF4 (Transcription factor 4) induces transcription of KLF4 [TRRUST, DoRothEA confidence D; PMID 18977346]
- TP63 (Tumor protein 63) represses transcription of KLF4 [DoRothEA-A, ExTRI, HTRI, HTRIdb, NTNU.Curated, TRRUST, DoRothEA confidence A; PMID 20972454]
- YBX1 (Y-box-binding protein 1) induces transcription of KLF4 [ExTRI, NTNU.Curated; PMID 22337869]
- hsa-miR-10b-5p targets the mRNA of KLF4 [miRTarBase, miRecords; PMID 20075075, 24216130, 24573354, 26191201, 27669739, 27764757]
- hsa-miR-145 targets the mRNA of KLF4 [miR2Disease, miRTarBase; PMID 19409607, 25273883, 26181633, 26197891, 28380435]
- hsa-miR-7-5p targets the mRNA of KLF4 [miRTarBase; PMID 23384942, 24200387, 26172296, 27431648, 28239300]
- hsa-miR-103a-3p targets the mRNA of KLF4 [miRTarBase; PMID 22593189, 28445396, 32061112]
- hsa-miR-34a targets the mRNA of KLF4 [miRTarBase, ncRDeathDB; PMID 24415058, 25362853, 21211043]
- hsa-miR-92a-3p targets the mRNA of KLF4 [miRTarBase; PMID 27411964, 36214716, 36601739]
- hsa-miR-107 targets the mRNA of KLF4 [miRTarBase; PMID 22593189, 32674073]
- hsa-miR-25-3p targets the mRNA of KLF4 [miRTarBase; PMID 19541842, 25923408]
- hsa-miR-32-5p targets the mRNA of KLF4 [miRTarBase; PMID 26471298, 27871067]
- hsa-miR-92b-3p targets the mRNA of KLF4 [miRTarBase; PMID 31686859, 31933825]
- hsa-miR-128a targets the mRNA of KLF4 [miRTarBase; PMID 23019226]
- hsa-miR-130a targets the mRNA of KLF4 [miRTarBase; PMID 20981674]
- hsa-miR-135b-5p targets the mRNA of KLF4 [miRTarBase; PMID 20981674]
- hsa-miR-152-3p targets the mRNA of KLF4 [miRTarBase; PMID 25218589]
- hsa-miR-15a-5p targets the mRNA of KLF4 [miRTarBase; PMID 23867820]
- hsa-miR-2909 targets the mRNA of KLF4 [ncRDeathDB; PMID 25037230]
- hsa-miR-29a-3p targets the mRNA of KLF4 [miRTarBase; PMID 24281002]
- hsa-miR-34a* targets the mRNA of KLF4 [ncRDeathDB; PMID 21211043]
- hsa-miR-367 targets the mRNA of KLF4 [miRTarBase; PMID 27335771]
- hsa-miR-451b targets the mRNA of KLF4 [miRTarBase; PMID 33725258]
- microRNAs without a cited paper, each targets the mRNA of KLF4: hsa-miR-143 [miR2Disease]
- Small molecules without a cited paper, each acts on KLF4: 3657 [CancerDrugsDB]
- Ubiquitination at Lys32 by TRAF6 [SIGNOR; PMID 31281496]
- Phosphorylation at Ser234 by PLK1 [PhosphoSite, REACH, SIGNOR, Sparser; PMID 31281496]
- Binding partners, no direction known: CREBBP [BioGRID, HINT, HPRD; PMID 21539536, 10666450, 17908689]; EP300 [BioGRID, HINT; PMID 20711222, 17908689]; HDAC2 [BioGRID, HINT; PMID 15561714, 19486889]; KLF6 [HPRD, SPIKE; PMID 10802067, 16189514]; PGR [KEGG]; SP1 [BioGRID, HPRD, SPIKE; PMID 9651398, 12034813, 16713569]; TMEM37 [KEGG]

Intercellular roles and location: intracellular
NetPath pathways: Notch